Organism: Homo sapiens
Source: DisGeNet, disease

Members (13):
1. ATP13A2, BNIP3, CYP2D6, HTT, IFNG, IL1B, NOS2, PRKN, SLC30A10, SLC31A1, SLC39A14, SNCA, TNF

Category: Manganese Poisoning